Regulon: YwzG regulon
Organism: Streptococcus equi subsp. zooepidemicus MGCS10565
Source: RegPrecise 3
Regulator type: Transcription factor
Regulation mode: repressor
Size: 3 genes in 1 operons
Method: comparative genomics reconstruction; positions are relative to the first gene's start codon
Biological process: Transport
Regulator family: PadR
Regulator locus tag: Sez_1913
Regulog: YwzG - Streptococcaceae

Regulated operons:
- ywzG-lp_3217-lp_3218. Site: TATATAAAATTTTTATATA at -107 (score 7.1). Genes: ywzG (Sez_1913): Predicted transcriptional regulator, PadR family; lp_3217 (Sez_1914): Predicted integral membrane protein; lp_3218 (Sez_1915): Conserved hypothetical protein.
